FERRICYTOCHROME-B5 (cpd27029) in ModelSEED biochemistry

formula C34H30FeN4O4R, charge -1; SMILES [*][Fe-]123[n]4c5c(C)c(C=C)c4C=C4C(C)=C(C=C)C(=[N+]41)C=c1c(C)c(CCC(=O)[O-])c([n]12)=CC1=[N+]3C(=C5)C(C)=C1CCC(=O)[O-]

Synonyms: Cytochromes-B-Oxidized; a ferricytochrome b5; an oxidized b-type cytochrome; an oxidized cytochrome b; an oxidized cytochrome b5

MetaCyc Cytochromes-B-Oxidized, FERRICYTOCHROME-B5

Formed in:
- O2 + 2 H+ + CMP-N-acetylneuraminate + 2 FERROCYTOCHROME-B5 <=> H2O + CMP-NeuNGc + 2 FERRICYTOCHROME-B5 (rxn17117, EC 1.14.18.2)
- O2 + 2 H+ + strcoa + 2 FERROCYTOCHROME-B5 <=> 2 H2O + cis-octadec-9-enoyl-coa + 2 FERRICYTOCHROME-B5 (rxn17118, EC 1.14.19.1)
- O2 + 2 H+ + Palmitoyl-CoA + 2 FERROCYTOCHROME-B5 <=> 2 H2O + 16:1-delta9-CoA + 2 FERRICYTOCHROME-B5 (rxn21018, EC 1.14.99.1)
- O2 + 2 H+ + (11Z,14Z)-Icosadienoyl-CoA + 2 FERROCYTOCHROME-B5 <=> 2 H2O + 8,11,14-Icosatrienoyl-CoA + 2 FERRICYTOCHROME-B5 (rxn40493, EC 1.14.19.-)
- O2 + 2 H+ + 4alpha-hydroxymethyl-4beta-methyl-5alpha-cholesta-8-en-3beta-ol + 2 FERROCYTOCHROME-B5 <=> 2 H2O + 4alpha-formyl-4beta-methyl-5alpha-cholesta-8-en-3beta-ol + 2 FERRICYTOCHROME-B5 (rxn40495)
- 3 O2 + 5 H+ + 4,4-Dimethyl-5alpha-cholesta-8-en-3beta-ol + 6 FERROCYTOCHROME-B5 <=> 4 H2O + 4alpha-carboxy-4beta-methyl-5alpha-cholesta-8-en-3beta-ol + 6 FERRICYTOCHROME-B5 (rxn40517, EC 1.14.18.9)
- 3 O2 + 5 H+ + 14-Demethyllanosterol + 6 FERROCYTOCHROME-B5 <=> 4 H2O + 4alpha-Methylzymosterol-4-carboxylate + 6 FERRICYTOCHROME-B5 (rxn40582)
- O2 + 2 H+ + 1-18:2-2-18:1-phosphatidylcholine + 2 FERROCYTOCHROME-B5 <=> 2 H2O + 1-18:3-2-18:1-phosphatidylcholine + 2 FERRICYTOCHROME-B5 (rxn40623, EC 1.14.19.25)
- O2 + 2 H+ + Myristoyl-CoA + 2 FERROCYTOCHROME-B5 <=> 2 H2O + (11Z)-Tetradecenoyl-CoA + 2 FERRICYTOCHROME-B5 (rxn40685, EC 1.14.19.5)
- O2 + 2 H+ + 24-dehydrolophenol + 2 FERROCYTOCHROME-B5 <=> H2O + 4alpha-hydroxymethyl-5alpha-cholesta-7,24-dien-3beta-ol + 2 FERRICYTOCHROME-B5 (rxn40727)
- O2 + 2 H+ + 2 FERROCYTOCHROME-B5 + Linoleoyl-groups <=> 2 H2O + 2 FERRICYTOCHROME-B5 + Punicoyl-Lipid (rxn40738, EC 1.14.19.16)
- O2 + 2 H+ + 2 FERROCYTOCHROME-B5 + Gamma-linolenoyl-groups <=> 2 H2O + 2 FERRICYTOCHROME-B5 + CPD-17278 (rxn40830)
- O2 + 2 H+ + (7Z,10Z,13Z,16Z)-Docosatetraenoyl-CoA + 2 FERROCYTOCHROME-B5 <=> 2 H2O + (4Z,7Z,10Z,13Z,16Z)-Docosapentaenoyl-CoA + 2 FERRICYTOCHROME-B5 (rxn40842)
- O2 + 2 H+ + 2 FERROCYTOCHROME-B5 + CPD-17284 <=> 2 H2O + 2 FERRICYTOCHROME-B5 + CPD-17282 (rxn41022)
- O2 + H+ + 4alpha-formyl-stigmasta-7,24(241)-dien-3beta-ol + 2 FERROCYTOCHROME-B5 <=> H2O + 4alpha-carboxy-stigmasta-7,24(241)-dien-3beta-ol + 2 FERRICYTOCHROME-B5 (rxn41175)
- O2 + 2 H+ + 2 FERROCYTOCHROME-B5 + Phytoceramides <=> H2O + Alpha-hydroxyphytoceramides + 2 FERRICYTOCHROME-B5 (rxn41318, EC 1.14.18.6)
- 3 O2 + 5 H+ + 24-Methylene lophenol + 6 FERROCYTOCHROME-B5 <=> 4 H2O + 4alpha-carboxy-ergosta-7,24(241)-dien-3beta-ol + 6 FERRICYTOCHROME-B5 (rxn41425, EC 1.14.18.M4)
- O2 + 2 H+ + 2 FERROCYTOCHROME-B5 + CPD-17404 <=> H2O + 2 FERRICYTOCHROME-B5 + CPD-17400 (rxn41445, EC 1.14.18.4)
- O2 + 2 H+ + 1-(9Z,12Z-octadecadienoyl)-2-(9Z,12Z,15Z-octadecatrienoyl)-sn-glycero-3-phosphocholine + 2 FERROCYTOCHROME-B5 <=> 2 H2O + 1,2-(9Z,12Z,15Z-octadecatrienoyl)-sn-glycero-3-phosphocholine + 2 FERRICYTOCHROME-B5 (rxn41503)
- O2 + 2 H+ + 1,2-(9Z,12Z-octadecadienoyl)-sn-glycero-3-phosphocholine + 2 FERROCYTOCHROME-B5 <=> 2 H2O + 1-(9Z,12Z-octadecadienoyl)-2-(9Z,12Z,15Z-octadecatrienoyl)-sn-glycero-3-phosphocholine + 2 FERRICYTOCHROME-B5 (rxn41517)
- O2 + 2 H+ + 1,2-(9Z-octadecenoyl)-sn-glycero-3-phosphocholine + 2 FERROCYTOCHROME-B5 <=> 2 H2O + 1-18:2-2-18:1-phosphatidylcholine + 2 FERRICYTOCHROME-B5 (rxn41575, EC 1.14.19.22)
- O2 + 2 H+ + 2 FERROCYTOCHROME-B5 + (9E)-dodecenoyl-CoA <=> 2 H2O + 2 FERRICYTOCHROME-B5 + (8E,10E)-dodeca-8,10-dienoyl-CoA (rxn41634)
- O2 + 2 H+ + 2 FERROCYTOCHROME-B5 + CPD-17484 <=> 2 H2O + 2 FERRICYTOCHROME-B5 + CPD-17483 (rxn41660, EC 1.14.19.bc)
- O2 + 2 H+ + 2 FERROCYTOCHROME-B5 + Linoleoyl-groups <=> H2O + 2 FERRICYTOCHROME-B5 + Glycerolipid-vernolate (rxn42018, EC 1.14.18.-)
- O2 + 2 H+ + 2 FERROCYTOCHROME-B5 + Oleoyl-groups <=> 2 H2O + 2 FERRICYTOCHROME-B5 + CPD-17285 (rxn42112, EC 1.14.19.34)
- O2 + 2 H+ + Alpha-linolenoyl-groups + 2 FERROCYTOCHROME-B5 <=> 2 H2O + 2 FERRICYTOCHROME-B5 + Coniferonoyl-Lipid (rxn42179, EC 1.14.19.12)
- O2 + 2 H+ + (11Z,14Z)-Icosadienoyl-CoA + 2 FERROCYTOCHROME-B5 <=> 2 H2O + (5Z,11Z,14Z)-icosa-5,11,14-trienoyl-CoA + 2 FERRICYTOCHROME-B5 (rxn42239, EC 1.14.19.37)
- 3 O2 + 5 H+ + 24-Methylenecycloartanol + 6 FERROCYTOCHROME-B5 <=> 4 H2O + 4alpha-carboxy-4beta,14alpha-dimethyl-9beta,19-cyclo-5alpha-ergost-24(241)-en-3beta-ol + 6 FERRICYTOCHROME-B5 (rxn42335, EC 1.14.18.M5)
- O2 + 2 H+ + 2 FERROCYTOCHROME-B5 + CPD-17363 <=> 2 H2O + 2 FERRICYTOCHROME-B5 + CPD-17366 (rxn42446, EC 1.14.19.31)
- O2 + 2 H+ + (9Z,12Z,15Z,18Z)-Tetracosatetraenoyl-CoA + 2 FERROCYTOCHROME-B5 <=> 2 H2O + (6Z,9Z,12Z,15Z,18Z)-Tetracosapentaenoyl-CoA + 2 FERRICYTOCHROME-B5 (rxn42505, EC 1.14.19.3)
- O2 + 2 H+ + 2 FERROCYTOCHROME-B5 + CPD-17283 <=> 2 H2O + 2 FERRICYTOCHROME-B5 + CPD-17284 (rxn42560, EC 1.14.19.30)
- O2 + 2 H+ + (9Z,12Z,15Z,18Z,21Z)-Tetracosaheptaenoyl-CoA + 2 FERROCYTOCHROME-B5 <=> 2 H2O + (6Z,9Z,12Z,15Z,18Z,21Z)-Tetracosahexaenoyl-CoA + 2 FERRICYTOCHROME-B5 (rxn42577)
- O2 + 2 H+ + 2 FERROCYTOCHROME-B5 + CPD-17278 <=> 2 H2O + 2 FERRICYTOCHROME-B5 + CPD-17279 (rxn42627, EC 1.14.19.38)
- O2 + 2 H+ + 5alpha-Cholesta-7,24-dien-3beta-ol + 2 FERROCYTOCHROME-B5 <=> 2 H2O + 7-Dehydrodesmosterol + 2 FERRICYTOCHROME-B5 (rxn42628, EC 1.14.19.20)
- O2 + 2 H+ + 24-Methylene lophenol + 2 FERROCYTOCHROME-B5 <=> H2O + 4alpha-hydroxymethyl-ergosta-7,24(241)-dien-3beta-ol + 2 FERRICYTOCHROME-B5 (rxn42717)
- O2 + 2 H+ + Palmitoyl-CoA + 2 FERROCYTOCHROME-B5 <=> 2 H2O + 2 FERRICYTOCHROME-B5 + (11Z)-hexadecenoyl-CoA (rxn42762)
- O2 + 2 H+ + 7alpha-Hydroxycholest-4-en-3-one + 2 FERROCYTOCHROME-B5 <=> H2O + 7alpha,12alpha-Dihydroxycholest-4-en-3-one + 2 FERRICYTOCHROME-B5 (rxn42887, EC 1.14.18.8)
- O2 + H+ + 4alpha-formyl,4beta,14alpha-dimethyl-9beta,19-cyclo-5alpha-cholest-24-en-3beta-ol + 2 FERROCYTOCHROME-B5 <=> H2O + 4alpha-carboxy,4beta,14alpha-dimethyl-9beta,19-cyclo-5alpha-cholest-24-en-3beta-ol + 2 FERRICYTOCHROME-B5 (rxn42911)
- O2 + 2 H+ + 2 FERROCYTOCHROME-B5 + CPD-17354 <=> 2 H2O + 2 FERRICYTOCHROME-B5 + CPD-17355 (rxn42914)
- O2 + 2 H+ + 1-(9Z-octadecenoyl)-2-(9Z,12Z-octadecadienoyl)-sn-glycero-3-phosphocholine + 2 FERROCYTOCHROME-B5 <=> 2 H2O + 1,2-(9Z,12Z-octadecadienoyl)-sn-glycero-3-phosphocholine + 2 FERRICYTOCHROME-B5 (rxn43005)
- O2 + 2 H+ + 4alpha-methyl-cholesta-8-enol + 2 FERROCYTOCHROME-B5 <=> H2O + 4alpha-hydroxymethyl-5alpha-cholesta-8-en-3beta-ol + 2 FERRICYTOCHROME-B5 (rxn43116)
- O2 + 2 H+ + 24-Methylenecycloartanol + 2 FERROCYTOCHROME-B5 <=> H2O + 4alpha-hydroxymethyl,4beta,14alpha-dimethyl-9beta,19-cyclo-5alpha-ergost-24(241)-en-3beta-ol + 2 FERRICYTOCHROME-B5 (rxn43134)
- O2 + 2 H+ + 1-18:3-2-18:1-phosphatidylcholine + 2 FERROCYTOCHROME-B5 <=> 2 H2O + 1-18:3-2-18:2-phosphatidylcholine + 2 FERRICYTOCHROME-B5 (rxn43147)
- Cytochromes-B-Reduced + Cytochromes-D-Oxidized <=> Cytochromes-D-Reduced + FERRICYTOCHROME-B5 (rxn43169)
- 3 O2 + 5 H+ + 24-Ethylidene lophenol + 6 FERROCYTOCHROME-B5 <=> 4 H2O + 4alpha-carboxy-stigmasta-7,24(241)-dien-3beta-ol + 6 FERRICYTOCHROME-B5 (rxn43182)
- O2 + 2 H+ + 2 FERROCYTOCHROME-B5 + Phytoceramides <=> 2 H2O + 2 FERRICYTOCHROME-B5 + 4-Hydroxysphing-8Z-enine-ceramides (rxn43251, EC 1.14.19.29)
- O2 + 2 H+ + 4,4-Dimethyl-5alpha-cholest-7-en-3beta-ol + 2 FERROCYTOCHROME-B5 <=> H2O + 4beta-Hydroxymethyl-4alpha-methyl-5alpha-cholest-7-en-3beta-ol + 2 FERRICYTOCHROME-B5 (rxn43255)
- O2 + H+ + 4alpha-formyl-4beta-methyl-5alpha-cholesta-8,24-dien-3beta-ol + 2 FERROCYTOCHROME-B5 <=> H2O + 4alpha-Methylzymosterol-4-carboxylate + 2 FERRICYTOCHROME-B5 (rxn43309)
- O2 + 2 H+ + 4,4-Dimethyl-5alpha-cholesta-8-en-3beta-ol + 2 FERROCYTOCHROME-B5 <=> H2O + 4alpha-hydroxymethyl-4beta-methyl-5alpha-cholesta-8-en-3beta-ol + 2 FERRICYTOCHROME-B5 (rxn43332)
- O2 + CELLULOSE + Cytochromes-B-Reduced <=> H2O + Cellodextrins + FERRICYTOCHROME-B5 + 4-Dehydro-Cellulose (rxn43461, EC 1.14.99.56)
- O2 + 2 H+ + 2 FERROCYTOCHROME-B5 + Oleoyl-groups <=> 2 H2O + 2 FERRICYTOCHROME-B5 + Linoleoyl-groups (rxn43617)
- O2 + 2 H+ + Linoleoyl-CoA + 2 FERROCYTOCHROME-B5 <=> 2 H2O + gamma-Linolenoyl-CoA + 2 FERRICYTOCHROME-B5 (rxn43659)
- O2 + 2 H+ + 1-(9Z-octadecenoyl)-2-(9Z,12Z-octadecadienoyl)-sn-glycero-3-phosphocholine + 2 FERROCYTOCHROME-B5 <=> 2 H2O + 1-(9Z-octadecenoyl)-2-(9Z,12Z,15Z-octadecatrienoyl)-sn-glycero-3-phosphocholine + 2 FERRICYTOCHROME-B5 (rxn43816)
- O2 + 2 H+ + (11Z)-Tetradecenoyl-CoA + 2 FERROCYTOCHROME-B5 <=> 2 H2O + 2 FERRICYTOCHROME-B5 + (10E,12E)-tetradec-10,12-dienoyl-CoA (rxn43882)
- O2 + 2 H+ + 2 FERROCYTOCHROME-B5 + Linoleoyl-groups <=> 2 H2O + Alpha-linolenoyl-groups + 2 FERRICYTOCHROME-B5 (rxn44091)
- O2 + 2 H+ + 2 FERROCYTOCHROME-B5 + Linoleoyl-groups <=> 2 H2O + 2 FERRICYTOCHROME-B5 + pinolenoyl-lipid (rxn44106)
- O2 + 2 H+ + 16:2-delta9,12-CoA + 2 FERROCYTOCHROME-B5 <=> 2 H2O + 16:3-delta9,12,15-CoA + 2 FERRICYTOCHROME-B5 (rxn44136, EC 1.14.19.13)
- O2 + 2 H+ + 1-ACYL-2-OLEOYL-SN-GLYCERO-3-PHOSPHOCHOL + 2 FERROCYTOCHROME-B5 <=> H2O + 1-ACYL-2-S-12-HYDROXYOLEOYL-SN-GLYCE + 2 FERRICYTOCHROME-B5 (rxn44138)
- O2 + 2 H+ + 1-ACYL-2-OLEOYL-SN-GLYCERO-3-PHOSPHOCHOL + 2 FERROCYTOCHROME-B5 <=> 2 H2O + 1-ACYL-2-LINOLEOYL-SN-GLYCERO-3-PHOSPHOC + 2 FERRICYTOCHROME-B5 (rxn44149)
- O2 + 2 H+ + 4alpha-hydroxymethyl,4beta,14alpha-dimethyl-9beta,19-cyclo-5alpha-ergost-24(241)-en-3beta-ol + 2 FERROCYTOCHROME-B5 <=> 2 H2O + 4alpha-formyl,4beta,14alpha-dimethyl-9beta,19-cyclo-5alpha-ergost-24(241)-en-3beta-ol + 2 FERRICYTOCHROME-B5 (rxn44274)
- O2 + 2 H+ + 2 FERROCYTOCHROME-B5 + Gamma-linolenoyl-groups <=> 2 H2O + 2 FERRICYTOCHROME-B5 + CPD-17280 (rxn44284)
- O2 + 2 H+ + (7Z,10Z,13Z,16Z,19Z)-Docosapentaenoyl-CoA + 2 FERROCYTOCHROME-B5 <=> 2 H2O + (4Z,7Z,10Z,13Z,16Z,19Z)-Docosahexaenoyl-CoA + 2 FERRICYTOCHROME-B5 (rxn44333)
- O2 + H+ + 4alpha-formyl-5alpha-cholesta-8,24-dien-3beta-ol + 2 FERROCYTOCHROME-B5 <=> H2O + 4alpha-carboxy-5alpha-cholesta-8,24-dien-3beta-ol + 2 FERRICYTOCHROME-B5 (rxn44338)
- O2 + 2 H+ + 2 FERROCYTOCHROME-B5 + Glucosyl-acyl-sphinganines <=> 2 H2O + Glucocerebroside + 2 FERRICYTOCHROME-B5 (rxn44415, EC 1.14.19.17)
- O2 + 2 H+ + Myristoyl-CoA + 2 FERROCYTOCHROME-B5 <=> 2 H2O + (11E)-Tetradecenoyl-CoA + 2 FERRICYTOCHROME-B5 (rxn44460, EC 1.14.19.24)
- O2 + 2 H+ + Episterol + 2 FERROCYTOCHROME-B5 <=> 2 H2O + 5-Dehydroepisterol + 2 FERRICYTOCHROME-B5 (rxn44536)
- O2 + 2 H+ + ACYL-COA + 2 FERROCYTOCHROME-B5 <=> 2 H2O + 2 FERRICYTOCHROME-B5 + Cis-Delta-11-acyl-CoAs (rxn44582)
- 3 O2 + 5 H+ + 4-methylzymosterol + 6 FERROCYTOCHROME-B5 <=> 4 H2O + 4alpha-carboxy-5alpha-cholesta-8,24-dien-3beta-ol + 6 FERRICYTOCHROME-B5 (rxn44662)
- O2 + 2 H+ + 4alpha-hydroxymethyl-5alpha-cholesta-8,24-dien-3beta-ol + 2 FERROCYTOCHROME-B5 <=> 2 H2O + 4alpha-formyl-5alpha-cholesta-8,24-dien-3beta-ol + 2 FERRICYTOCHROME-B5 (rxn44733)
- O2 + 2 H+ + Palmitoyl-CoA + 2 FERROCYTOCHROME-B5 <=> 2 H2O + 2 FERRICYTOCHROME-B5 + (6Z)-hexadec-6-enoyl-CoA (rxn44736)
- O2 + 2 H+ + 24-Ethylidene lophenol + 2 FERROCYTOCHROME-B5 <=> H2O + 4alpha-hydroxymethyl-stigmasta-7,24(241)-dien-3beta-ol + 2 FERRICYTOCHROME-B5 (rxn44772)
- O2 + 2 H+ + 2 FERROCYTOCHROME-B5 + Palmitoleoyl-lipid <=> 2 H2O + 2 FERRICYTOCHROME-B5 + CPD-17413 (rxn44778)
- O2 + H+ + 4alpha-formyl,4beta,14alpha-dimethyl-9beta,19-cyclo-5alpha-ergost-24(241)-en-3beta-ol + 2 FERROCYTOCHROME-B5 <=> H2O + 4alpha-carboxy-4beta,14alpha-dimethyl-9beta,19-cyclo-5alpha-ergost-24(241)-en-3beta-ol + 2 FERRICYTOCHROME-B5 (rxn44857)
- O2 + 2 H+ + Sphinganine + 2 FERROCYTOCHROME-B5 <=> H2O + Phytosphingosine + 2 FERRICYTOCHROME-B5 (rxn44894, EC 1.14.18.5)
- O2 + 2 H+ + 4alpha-hydroxymethyl-5alpha-cholesta-8-en-3beta-ol + 2 FERROCYTOCHROME-B5 <=> 2 H2O + 4alpha-formyl-5alpha-cholesta-8-en-3beta-ol + 2 FERRICYTOCHROME-B5 (rxn45049)
- O2 + 2 H+ + CPD3DJ-82 + 2 FERROCYTOCHROME-B5 <=> H2O + 2 FERRICYTOCHROME-B5 + Phytoceramides (rxn45061)
- O2 + 2 H+ + cis-octadec-9-enoyl-coa + 2 FERROCYTOCHROME-B5 <=> 2 H2O + Linoleoyl-CoA + 2 FERRICYTOCHROME-B5 (rxn45103, EC 1.14.19.6)
- O2 + 2 H+ + alpha-Linolenoyl-CoA + 2 FERROCYTOCHROME-B5 <=> 2 H2O + Stearidonoyl-CoA + 2 FERRICYTOCHROME-B5 (rxn45123)
- O2 + 2 H+ + Lauroyl-CoA + 2 FERROCYTOCHROME-B5 <=> 2 H2O + 2 FERRICYTOCHROME-B5 + (9E)-dodecenoyl-CoA (rxn45216)
- O2 + 2 H+ + Palmitoyl-CoA + 2 FERROCYTOCHROME-B5 <=> 2 H2O + 2 FERRICYTOCHROME-B5 + (14Z)-hexadec-14-enoyl-CoA (rxn45230, EC 1.14.19.32)
- O2 + 2 H+ + Alpha-linolenoyl-groups + 2 FERROCYTOCHROME-B5 <=> 2 H2O + 2 FERRICYTOCHROME-B5 + CPD-17278 (rxn45396, EC 1.14.19.47)
- O2 + 2 H+ + 1,2-(9Z,12Z-octadecadienoyl)-sn-glycero-3-phosphocholine + 2 FERROCYTOCHROME-B5 <=> 2 H2O + 1-18:3-2-18:2-phosphatidylcholine + 2 FERRICYTOCHROME-B5 (rxn45400)
- O2 + 2 H+ + 16:1-delta9-CoA + 2 FERROCYTOCHROME-B5 <=> 2 H2O + 16:2-delta9,12-CoA + 2 FERRICYTOCHROME-B5 (rxn45453)
- O2 + 2 H+ + 2 FERROCYTOCHROME-B5 + Oleoyl-groups <=> H2O + 2 FERRICYTOCHROME-B5 + CPD-17396 (rxn45511)
- O2 + 2 H+ + CPD3DJ-82 + 2 FERROCYTOCHROME-B5 <=> H2O + 2 FERRICYTOCHROME-B5 + Alpha-hydroxydihydroceramides (rxn45694, EC 1.14.18.7)
- 3 O2 + 5 H+ + 24-dehydrolophenol + 6 FERROCYTOCHROME-B5 <=> 4 H2O + 4alpha-carboxy-5alpha-cholesta-7,24-dien-3beta-ol + 6 FERRICYTOCHROME-B5 (rxn45734)
- O2 + 2 H+ + Palmitoyl-CoA + 2 FERROCYTOCHROME-B5 <=> 2 H2O + 2 FERRICYTOCHROME-B5 + (14E)-hexadec-14-enoyl-CoA (rxn45759)
- O2 + 2 H+ + Lathosterol + 2 FERROCYTOCHROME-B5 <=> 2 H2O + Provitamin D3 + 2 FERRICYTOCHROME-B5 (rxn45763)
- O2 + 2 H+ + 4beta-Hydroxymethyl-4alpha-methyl-5alpha-cholest-7-en-3beta-ol + 2 FERROCYTOCHROME-B5 <=> 2 H2O + 3beta-Hydroxy-4beta-methyl-5alpha-cholest-7-ene-4alpha-carbaldehyde + 2 FERRICYTOCHROME-B5 (rxn45775)
- O2 + 2 H+ + 2 FERROCYTOCHROME-B5 + Gamma-linolenoyl-groups <=> 2 H2O + 2 FERRICYTOCHROME-B5 + CPD-17410 (rxn45860, EC 1.14.19.33)
- O2 + 2 H+ + 1-Hexadecanoyl-2-(9Z-octadecenoyl)-sn-glycero-3-phosphocholine + 2 FERROCYTOCHROME-B5 <=> 2 H2O + 1-16:0-2-18:2-phosphatidylcholine + 2 FERRICYTOCHROME-B5 (rxn45979)
- O2 + 2 H+ + 2 FERROCYTOCHROME-B5 + ergost-7-enol <=> 2 H2O + 2 FERRICYTOCHROME-B5 + ergosta-5,7-dienol (rxn46108)
- O2 + 2 H+ + Ceramide + 2 FERROCYTOCHROME-B5 <=> 2 H2O + 2 FERRICYTOCHROME-B5 + Sphinga-4E-8E-dienine-Ceramides (rxn46122, EC 1.14.19.18)
- O2 + 2 H+ + 2 FERROCYTOCHROME-B5 + a [glycerolipid]-(11Z,14Z)-icosa-11,14-dienoate <=> 2 H2O + 2 FERRICYTOCHROME-B5 + CPD-17283 (rxn46128, EC 1.14.19.4)
- O2 + H+ + 4alpha-formyl-5alpha-cholesta-7,24-dien-3beta-ol + 2 FERROCYTOCHROME-B5 <=> H2O + 4alpha-carboxy-5alpha-cholesta-7,24-dien-3beta-ol + 2 FERRICYTOCHROME-B5 (rxn46175)
- O2 + 2 H+ + 1,2-(9Z-octadecenoyl)-sn-glycero-3-phosphocholine + 2 FERROCYTOCHROME-B5 <=> 2 H2O + 1-(9Z-octadecenoyl)-2-(9Z,12Z-octadecadienoyl)-sn-glycero-3-phosphocholine + 2 FERRICYTOCHROME-B5 (rxn46310)
- O2 + 2 H+ + 2 FERROCYTOCHROME-B5 + CPD-17281 <=> 2 H2O + 2 FERRICYTOCHROME-B5 + CPD-17282 (rxn46327)
- O2 + 2 H+ + 4alpha-hydroxymethyl-ergosta-7,24(241)-dien-3beta-ol + 2 FERROCYTOCHROME-B5 <=> 2 H2O + 4alpha-formyl-ergosta-7,24(241)-dien-3beta-ol + 2 FERRICYTOCHROME-B5 (rxn46397)
- O2 + 2 H+ + 2 FERROCYTOCHROME-B5 + 1-Alkyl-2-acyl-glycerol-P-Etn <=> 2 H2O + Alkyl-enyl-acyl-gly-P-EtOH-amines + 2 FERRICYTOCHROME-B5 (rxn46449)
- O2 + 2 H+ + (11Z,14Z,17Z)-icosa-11,14,17-trienoyl-CoA + 2 FERROCYTOCHROME-B5 <=> 2 H2O + (8Z,11Z,14Z,17Z)-Icosatetraenoyl-CoA + 2 FERRICYTOCHROME-B5 (rxn46503)
- O2 + 2 H+ + Cycloartenol + 2 FERROCYTOCHROME-B5 <=> H2O + 30-hydroxycycloartenol + 2 FERRICYTOCHROME-B5 (rxn46533)
- O2 + 2 H+ + 2 FERROCYTOCHROME-B5 + Linoleoyl-groups <=> 2 H2O + 2 FERRICYTOCHROME-B5 + a [glycerolipid]-(9Z,11E,13E)-octadecatrienoate (rxn46665)
- O2 + 2 H+ + 2 FERROCYTOCHROME-B5 + Linoleoyl-groups <=> 2 H2O + 2 FERRICYTOCHROME-B5 + Glycerolipid-crepenynate (rxn46699, EC 1.14.19.39)
- O2 + 2 H+ + 2 FERROCYTOCHROME-B5 + CPD-17396 <=> 2 H2O + 2 FERRICYTOCHROME-B5 + CPD-17397 (rxn46827)
- 3 O2 + 5 H+ + 4,4-Dimethyl-5alpha-cholest-7-en-3beta-ol + 6 FERROCYTOCHROME-B5 <=> 4 H2O + 3beta-Hydroxy-4beta-methyl-5alpha-cholest-7-ene-4alpha-carboxylate + 6 FERRICYTOCHROME-B5 (rxn46833)
- O2 + 2 H+ + 2 FERROCYTOCHROME-B5 + Phytoceramides <=> 2 H2O + 2 FERRICYTOCHROME-B5 + 4-Hydroxysphing-8E-enine-ceramides (rxn46858)
- O2 + 2 H+ + 2 FERROCYTOCHROME-B5 + CPD-17400 <=> 2 H2O + 2 FERRICYTOCHROME-B5 + CPD-17399 (rxn46979)
- O2 + 2 H+ + 2 FERROCYTOCHROME-B5 + Linoleoyl-groups <=> 2 H2O + 2 FERRICYTOCHROME-B5 + Gamma-linolenoyl-groups (rxn47027)
- O2 + 2 H+ + 8,11,14-Icosatrienoyl-CoA + 2 FERROCYTOCHROME-B5 <=> 2 H2O + Arachidonyl-CoA + 2 FERRICYTOCHROME-B5 (rxn47041, EC 1.14.19.44)
- O2 + 2 H+ + 4alpha-hydroxymethyl-5alpha-cholesta-7,24-dien-3beta-ol + 2 FERROCYTOCHROME-B5 <=> 2 H2O + 4alpha-formyl-5alpha-cholesta-7,24-dien-3beta-ol + 2 FERRICYTOCHROME-B5 (rxn47049)
- O2 + 2 H+ + 4-methylzymosterol + 2 FERROCYTOCHROME-B5 <=> H2O + 4alpha-hydroxymethyl-5alpha-cholesta-8,24-dien-3beta-ol + 2 FERRICYTOCHROME-B5 (rxn47112)
- O2 + H+ + 4alpha-formyl-ergosta-7,24(241)-dien-3beta-ol + 2 FERROCYTOCHROME-B5 <=> H2O + 4alpha-carboxy-ergosta-7,24(241)-dien-3beta-ol + 2 FERRICYTOCHROME-B5 (rxn47124)
- O2 + 2 H+ + 1-16:0-2-18:2-phosphatidylcholine + 2 FERROCYTOCHROME-B5 <=> 2 H2O + 1-16:0-2-18:3-phosphatidylcholine + 2 FERRICYTOCHROME-B5 (rxn47168)
- O2 + 2 H+ + (8Z,11Z,14Z,17Z)-Icosatetraenoyl-CoA + 2 FERROCYTOCHROME-B5 <=> 2 H2O + eicosapentaenoyl CoA + 2 FERRICYTOCHROME-B5 (rxn47257)
- O2 + 2 H+ + 14-Demethyllanosterol + 2 FERROCYTOCHROME-B5 <=> H2O + 4alpha-hydroxymethyl-4beta-methyl-5alpha-cholesta-8,24-dien-3beta-ol + 2 FERRICYTOCHROME-B5 (rxn47322)
- O2 + 2 H+ + cis-octadec-9-enoyl-coa + 2 FERROCYTOCHROME-B5 <=> H2O + 2 FERRICYTOCHROME-B5 + 12-hydroxy-9-octadecenoyl-CoA (rxn47352)
- O2 + 2 H+ + CPD3DJ-82 + 2 FERROCYTOCHROME-B5 <=> 2 H2O + Ceramide + 2 FERRICYTOCHROME-B5 (rxn47461)
- O2 + 2 H+ + (11E)-Tetradecenoyl-CoA + 2 FERROCYTOCHROME-B5 <=> 2 H2O + 2 FERRICYTOCHROME-B5 + (9Z,11E)-tetradec-9,11-dienoyl-CoA (rxn47480)
- O2 + 2 H+ + 4alpha-hydroxymethyl-stigmasta-7,24(241)-dien-3beta-ol + 2 FERROCYTOCHROME-B5 <=> 2 H2O + 4alpha-formyl-stigmasta-7,24(241)-dien-3beta-ol + 2 FERRICYTOCHROME-B5 (rxn47499)
- O2 + 2 H+ + 1-(9Z-octadecenoyl)-2-(9Z,12Z,15Z-octadecatrienoyl)-sn-glycero-3-phosphocholine + 2 FERROCYTOCHROME-B5 <=> 2 H2O + 1-(9Z,12Z-octadecadienoyl)-2-(9Z,12Z,15Z-octadecatrienoyl)-sn-glycero-3-phosphocholine + 2 FERRICYTOCHROME-B5 (rxn47544)
- O2 + 2 H+ + Icosanoyl-CoA + 2 FERROCYTOCHROME-B5 <=> 2 H2O + delta5-eicosenoyl-CoA + 2 FERRICYTOCHROME-B5 (rxn47634, EC 1.14.19.10)
- O2 + 2 H+ + 4alpha-hydroxymethyl-4beta-methyl-5alpha-cholesta-8,24-dien-3beta-ol + 2 FERROCYTOCHROME-B5 <=> 2 H2O + 4alpha-formyl-4beta-methyl-5alpha-cholesta-8,24-dien-3beta-ol + 2 FERRICYTOCHROME-B5 (rxn47706)
- 3 O2 + 5 H+ + Cycloartenol + 6 FERROCYTOCHROME-B5 <=> 4 H2O + 4alpha-carboxy,4beta,14alpha-dimethyl-9beta,19-cyclo-5alpha-cholest-24-en-3beta-ol + 6 FERRICYTOCHROME-B5 (rxn47713)
- O2 + 2 H+ + 1-18:3-2-18:2-phosphatidylcholine + 2 FERROCYTOCHROME-B5 <=> 2 H2O + 1,2-(9Z,12Z,15Z-octadecatrienoyl)-sn-glycero-3-phosphocholine + 2 FERRICYTOCHROME-B5 (rxn47818)
- O2 + H+ + 4alpha-formyl-5alpha-cholesta-8-en-3beta-ol + 2 FERROCYTOCHROME-B5 <=> H2O + 4alpha-carboxy-5alpha-cholesta-8-en-3beta-ol + 2 FERRICYTOCHROME-B5 (rxn47822)
- O2 + CELLULOSE + Cytochromes-B-Reduced <=> H2O + Cellodextrins + FERRICYTOCHROME-B5 + Cellulose-D-glucono-1-5-lactone (rxn47915, EC 1.14.99.54)
- O2 + H+ + 4alpha-formyl-4beta-methyl-5alpha-cholesta-8-en-3beta-ol + 2 FERROCYTOCHROME-B5 <=> H2O + 4alpha-carboxy-4beta-methyl-5alpha-cholesta-8-en-3beta-ol + 2 FERRICYTOCHROME-B5 (rxn47955)
- O2 + H+ + 3beta-Hydroxy-4beta-methyl-5alpha-cholest-7-ene-4alpha-carbaldehyde + 2 FERROCYTOCHROME-B5 <=> H2O + 3beta-Hydroxy-4beta-methyl-5alpha-cholest-7-ene-4alpha-carboxylate + 2 FERRICYTOCHROME-B5 (rxn47996)
- O2 + 2 H+ + 2 FERROCYTOCHROME-B5 + CPD-17485 <=> 2 H2O + 2 FERRICYTOCHROME-B5 + CPD-17486 (rxn48173)
- O2 + 2 H+ + 2 FERROCYTOCHROME-B5 + (11Z,14Z,17Z)-icosatrienoyl-lipid <=> 2 H2O + 2 FERRICYTOCHROME-B5 + CPD-17281 (rxn48218)
- O2 + 2 H+ + 30-hydroxycycloartenol + 2 FERROCYTOCHROME-B5 <=> 2 H2O + 4alpha-formyl,4beta,14alpha-dimethyl-9beta,19-cyclo-5alpha-cholest-24-en-3beta-ol + 2 FERRICYTOCHROME-B5 (rxn48242)
- O2 + 2 H+ + 2 FERROCYTOCHROME-B5 + Sphinga-4E-8E-dienine-Ceramides <=> 2 H2O + 2 FERRICYTOCHROME-B5 + Sphing-4-8-10-trienine-ceramides (rxn48245, EC 1.14.19.19)
- O2 + 2 H+ + 2 FERROCYTOCHROME-B5 + 22-dihydrochondrillasterol <=> 2 H2O + 2 FERRICYTOCHROME-B5 + 24S-ethylcholesta-5,7-dien-3beta-ol (rxn48301)
- O2 + 2 H+ + ACYL-COA + 2 FERROCYTOCHROME-B5 <=> 2 H2O + Delta-11-acyl-CoAs + 2 FERRICYTOCHROME-B5 (rxn48331)
- 3 O2 + 5 H+ + 4alpha-methyl-cholesta-8-enol + 6 FERROCYTOCHROME-B5 <=> 4 H2O + 4alpha-carboxy-5alpha-cholesta-8-en-3beta-ol + 6 FERRICYTOCHROME-B5 (rxn48353)
- O2 + 2 H+ + 2 FERROCYTOCHROME-B5 + Delta7-Steroids <=> 2 H2O + 2 FERRICYTOCHROME-B5 (rxn48381)
- O2 + 2 H+ + 1-18:2-2-18:1-phosphatidylcholine + 2 FERROCYTOCHROME-B5 <=> 2 H2O + 1,2-(9Z,12Z-octadecadienoyl)-sn-glycero-3-phosphocholine + 2 FERRICYTOCHROME-B5 (rxn48402)
- O2 + 2 H+ + avenasterol + 2 FERROCYTOCHROME-B5 <=> 2 H2O + 5-Dehydroavenasterol + 2 FERRICYTOCHROME-B5 (rxn48457)
- O2 + 2 H+ + Linoleoyl-CoA + 2 FERROCYTOCHROME-B5 <=> 2 H2O + alpha-Linolenoyl-CoA + 2 FERRICYTOCHROME-B5 (rxn48490)
- O2 + 2 H+ + (11Z,14Z,17Z)-icosa-11,14,17-trienoyl-CoA + 2 FERROCYTOCHROME-B5 <=> 2 H2O + (5Z,11Z,14Z,17Z)-icosa-5,11,14,17-tetraenoyl-CoA + 2 FERRICYTOCHROME-B5 (rxn48528)
- 3 O2 + 5 H+ + 6 FERROCYTOCHROME-B5 + cyclolaudenol <=> 4 H2O + 6 FERRICYTOCHROME-B5 + 4beta-carboxycyclolaudenol (rxn57236)
- O2 + 2 H+ + 8,11,14-Icosatrienoate + 2 FERROCYTOCHROME-B5 <=> 2 H2O + Arachidonate + 2 FERRICYTOCHROME-B5 (rxn57305)
- O2 + 2 H+ + 2 FERROCYTOCHROME-B5 + isoavenasterol <=> 2 H2O + 2 FERRICYTOCHROME-B5 + 5-dehydroisoavenasterol (rxn57363)
- O2 + 2 H+ + CPD3DJ-82 + 2 FERROCYTOCHROME-B5 <=> H2O + Ceramide II + 2 FERRICYTOCHROME-B5 (rxn57616)
- O2 + 2 H+ + Cycloartenol + 2 FERROCYTOCHROME-B5 <=> H2O + 2 FERRICYTOCHROME-B5 + (3beta,9beta)-4alpha-demethyl-4alpha-methylhydroxy-9,19-cyclolanost-24-en-3-ol (rxn57828)
- O2 + H+ + 2 FERROCYTOCHROME-B5 + 4alpha-formyl-5alpha-cholest-7-en-3beta-ol <=> H2O + 3beta-Hydroxy-5alpha-cholest-7-ene-4alpha-carboxylate + 2 FERRICYTOCHROME-B5 (rxn57867)
- O2 + H+ + 2 FERROCYTOCHROME-B5 + (24E)-4alpha-formyl-stigmasta-7,24(241)-dien-3beta-ol <=> H2O + 2 FERRICYTOCHROME-B5 + (24E)-4alpha-carboxy-stigmasta-7,24(241)-dien-3beta-ol (rxn57878)
- O2 + 2 H+ + 2 FERROCYTOCHROME-B5 + 1-O-(13-methyltetradecyl)-2-(13-methyltetradecanoyl)-sn-glycero-3-phosphoethanolamine <=> 2 H2O + 2 FERRICYTOCHROME-B5 + 1-O-(1Z-13-methyltetradecenyl)-2-(13-methyltetradecanoyl)-sn-glycero-3-phosphoethanolamine (rxn58098)
- O2 + H+ + 2 FERROCYTOCHROME-B5 + (3beta,9beta)-4alpha-demethyl-4alpha-formyl-9,19-cyclolanost-3-ol <=> H2O + 2 FERRICYTOCHROME-B5 + (3beta,9beta)-4alpha-demethyl-4alpha-carboxy-9,19-cyclolanost-3-ol (rxn58384)
- 3 O2 + 5 H+ + Lophenol + 6 FERROCYTOCHROME-B5 <=> 4 H2O + 3beta-Hydroxy-5alpha-cholest-7-ene-4alpha-carboxylate + 6 FERRICYTOCHROME-B5 (rxn58434)
- 3 O2 + 5 H+ + 24(25)-dihydrocycloartenol + 6 FERROCYTOCHROME-B5 <=> 4 H2O + 6 FERRICYTOCHROME-B5 + (3beta,9beta)-4alpha-demethyl-4alpha-carboxy-9,19-cyclolanost-3-ol (rxn58494)
- 3 O2 + 5 H+ + Cycloartenol + 6 FERROCYTOCHROME-B5 <=> 4 H2O + 6 FERRICYTOCHROME-B5 + (3beta,9beta)-4alpha-demethyl-4alpha-carboxy-9,19-cyclolanost-24-en-3-ol (rxn58570)
- 3 O2 + 5 H+ + 6 FERROCYTOCHROME-B5 + (24E)-24-ethylidenelophenol <=> 4 H2O + 6 FERRICYTOCHROME-B5 + (24E)-4alpha-carboxy-stigmasta-7,24(241)-dien-3beta-ol (rxn58654)
- O2 + 2 H+ + 2 FERROCYTOCHROME-B5 + (3beta,9beta)-4alpha-demethyl-4alpha-methylhydroxy-9,19-cyclolanost-24-en-3-ol <=> 2 H2O + 2 FERRICYTOCHROME-B5 + (3beta,9beta)-4alpha-demethyl-4alpha-formyl-9,19-cyclolanost-24-en-3-ol (rxn59511)
- O2 + 2 H+ + Ceramide II + 2 FERROCYTOCHROME-B5 <=> 2 H2O + 2 FERRICYTOCHROME-B5 + 4-Hydroxysphing-8E-enine-ceramides (rxn59649)
- O2 + 2 H+ + Lophenol + 2 FERROCYTOCHROME-B5 <=> H2O + 2 FERRICYTOCHROME-B5 + 4alpha-hydroxymethyl-5alpha-cholest-7-en-3beta-ol (rxn59683)
- O2 + 2 H+ + 2 FERROCYTOCHROME-B5 + (24E)-24-ethylidenelophenol <=> H2O + 2 FERRICYTOCHROME-B5 + (24E)-4alpha-hydroxymethyl-stigmasta-7,24(241)-dien-3beta-ol (rxn59687)
- 3 O2 + 5 H+ + 6 FERROCYTOCHROME-B5 + 4alpha-methyl ergosta-8,25(27)-dienol <=> 4 H2O + 6 FERRICYTOCHROME-B5 + 4alpha-carboxy-ergosta-8,25(27)-dienol (rxn59735)
- O2 + 2 H+ + 1,3-eicosanediol, 2-amino- + 2 FERROCYTOCHROME-B5 <=> H2O + 2 FERRICYTOCHROME-B5 + (4R)-hydroxyeicosasphinganine (rxn59742)
- O2 + 2 H+ + 24(25)-dihydrocycloartenol + 2 FERROCYTOCHROME-B5 <=> H2O + 2 FERRICYTOCHROME-B5 + (3beta,9beta)-4alpha-demethyl-4alpha-methylhydroxy-9,19-cyclolanost-3-ol (rxn59834)
- O2 + 2 H+ + 2 FERROCYTOCHROME-B5 + a very-long-chain phytoceramide <=> H2O + 2 FERRICYTOCHROME-B5 + a very-long-chain (2'R)-2'-hydroxy-phytoceramide (rxn59887)
- O2 + H+ + 2 FERROCYTOCHROME-B5 + (3beta,9beta)-4alpha-demethyl-4alpha-formyl-9,19-cyclolanost-24-en-3-ol <=> H2O + 2 FERRICYTOCHROME-B5 + (3beta,9beta)-4alpha-demethyl-4alpha-carboxy-9,19-cyclolanost-24-en-3-ol (rxn60274)
- O2 + 2 H+ + 2 FERROCYTOCHROME-B5 + 4alpha-hydroxymethyl-5alpha-cholest-7-en-3beta-ol <=> 2 H2O + 2 FERRICYTOCHROME-B5 + 4alpha-formyl-5alpha-cholest-7-en-3beta-ol (rxn60447)
- O2 + 2 H+ + 2 FERROCYTOCHROME-B5 + (24E)-4alpha-hydroxymethyl-stigmasta-7,24(241)-dien-3beta-ol <=> 2 H2O + 2 FERRICYTOCHROME-B5 + (24E)-4alpha-formyl-stigmasta-7,24(241)-dien-3beta-ol (rxn60450)
- O2 + 2 H+ + 2 FERROCYTOCHROME-B5 + (3beta,9beta)-4alpha-demethyl-4alpha-methylhydroxy-9,19-cyclolanost-3-ol <=> 2 H2O + 2 FERRICYTOCHROME-B5 + (3beta,9beta)-4alpha-demethyl-4alpha-formyl-9,19-cyclolanost-3-ol (rxn60599)
Consumed in:
- L-Ascorbate + FERRICYTOCHROME-B5 <=> 2 H+ + Ascorbate radical + FERROCYTOCHROME-B5 (rxn16998, EC 1.10.2.1)
- NADH + 2 FERRICYTOCHROME-B5 <=> NAD + H+ + 2 FERROCYTOCHROME-B5 (rxn19356, EC 1.6.2.2)
- NADH + O2 + 5alpha-Cholesta-7,24-dien-3beta-ol + FERRICYTOCHROME-B5 <=> H2O + NAD + 7-Dehydrodesmosterol + FERROCYTOCHROME-B5 (rxn22214, EC 1.3.3.-)
- NADH + O2 + H+ + 4alpha-hydroxymethyl,4beta,14alpha-dimethyl-9beta,19-cyclo-5alpha-ergost-24(241)-en-3beta-ol + FERRICYTOCHROME-B5 <=> 2 H2O + NAD + 4alpha-formyl,4beta,14alpha-dimethyl-9beta,19-cyclo-5alpha-ergost-24(241)-en-3beta-ol + FERROCYTOCHROME-B5 (rxn22236, EC 1.14.13.-)
- NADH + O2 + H+ + 24-Methylenecycloartanol + FERRICYTOCHROME-B5 <=> H2O + NAD + 4alpha-hydroxymethyl,4beta,14alpha-dimethyl-9beta,19-cyclo-5alpha-ergost-24(241)-en-3beta-ol + FERROCYTOCHROME-B5 (rxn22237, EC 1.14.13.-)
- NADH + O2 + 4alpha-formyl,4beta,14alpha-dimethyl-9beta,19-cyclo-5alpha-ergost-24(241)-en-3beta-ol + FERRICYTOCHROME-B5 <=> H2O + NAD + 4alpha-carboxy-4beta,14alpha-dimethyl-9beta,19-cyclo-5alpha-ergost-24(241)-en-3beta-ol + FERROCYTOCHROME-B5 (rxn22238, EC 1.14.13.-)
- NADH + O2 + H+ + 24-Methylene lophenol + FERRICYTOCHROME-B5 <=> H2O + NAD + 4alpha-hydroxymethyl-ergosta-7,24(241)-dien-3beta-ol + FERROCYTOCHROME-B5 (rxn22241, EC 1.14.13.-)
- NADH + O2 + H+ + 4alpha-hydroxymethyl-ergosta-7,24(241)-dien-3beta-ol + FERRICYTOCHROME-B5 <=> 2 H2O + NAD + 4alpha-formyl-ergosta-7,24(241)-dien-3beta-ol + FERROCYTOCHROME-B5 (rxn22242, EC 1.14.13.-)
- NADH + O2 + 4alpha-formyl-ergosta-7,24(241)-dien-3beta-ol + FERRICYTOCHROME-B5 <=> H2O + NAD + 4alpha-carboxy-ergosta-7,24(241)-dien-3beta-ol + FERROCYTOCHROME-B5 (rxn22243, EC 1.14.13.-)
- NADH + O2 + H+ + 24-Ethylidene lophenol + FERRICYTOCHROME-B5 <=> H2O + NAD + 4alpha-hydroxymethyl-stigmasta-7,24(241)-dien-3beta-ol + FERROCYTOCHROME-B5 (rxn22246, EC 1.14.13.-)
- NADH + O2 + H+ + 4alpha-hydroxymethyl-stigmasta-7,24(241)-dien-3beta-ol + FERRICYTOCHROME-B5 <=> 2 H2O + NAD + 4alpha-formyl-stigmasta-7,24(241)-dien-3beta-ol + FERROCYTOCHROME-B5 (rxn22247, EC 1.14.13.-)
- NADH + O2 + 4alpha-formyl-stigmasta-7,24(241)-dien-3beta-ol + FERRICYTOCHROME-B5 <=> H2O + NAD + 4alpha-carboxy-stigmasta-7,24(241)-dien-3beta-ol + FERROCYTOCHROME-B5 (rxn22248, EC 1.14.13.-)
- NADH + O2 + H+ + Cycloartenol + FERRICYTOCHROME-B5 <=> H2O + NAD + 30-hydroxycycloartenol + FERROCYTOCHROME-B5 (rxn22256, EC 1.14.13.-)
- NADH + O2 + H+ + 30-hydroxycycloartenol + FERRICYTOCHROME-B5 <=> 2 H2O + NAD + 4alpha-formyl,4beta,14alpha-dimethyl-9beta,19-cyclo-5alpha-cholest-24-en-3beta-ol + FERROCYTOCHROME-B5 (rxn22257, EC 1.14.13.-)
- NADH + O2 + 4alpha-formyl,4beta,14alpha-dimethyl-9beta,19-cyclo-5alpha-cholest-24-en-3beta-ol + FERRICYTOCHROME-B5 <=> H2O + NAD + 4alpha-carboxy,4beta,14alpha-dimethyl-9beta,19-cyclo-5alpha-cholest-24-en-3beta-ol + FERROCYTOCHROME-B5 (rxn22258, EC 1.14.13.-)
- NADH + O2 + H+ + 24-dehydrolophenol + FERRICYTOCHROME-B5 <=> H2O + NAD + 4alpha-hydroxymethyl-5alpha-cholesta-7,24-dien-3beta-ol + FERROCYTOCHROME-B5 (rxn22269, EC 1.14.13.-)
- NADH + O2 + H+ + 4alpha-hydroxymethyl-5alpha-cholesta-7,24-dien-3beta-ol + FERRICYTOCHROME-B5 <=> 2 H2O + NAD + 4alpha-formyl-5alpha-cholesta-7,24-dien-3beta-ol + FERROCYTOCHROME-B5 (rxn22270, EC 1.14.13.-)
- NADH + O2 + 4alpha-formyl-5alpha-cholesta-7,24-dien-3beta-ol + FERRICYTOCHROME-B5 <=> H2O + NAD + 4alpha-carboxy-5alpha-cholesta-7,24-dien-3beta-ol + FERROCYTOCHROME-B5 (rxn22271, EC 1.14.13.-)